L-ala-gly (cpd29694) in ModelSEED biochemistry

formula C5H13N2O2, charge 0

Formed in:
- H2O [inside] + ATP [inside] + L-ala-gly [outside] => ADP [inside] + Phosphate [inside] + H+ [inside] + L-ala-gly [inside] (rxn30262)
- L-ala-gly [inside] <=> L-ala-gly [outside] (rxn30263)
Consumed in:
- H2O + L-ala-gly <=> Glycine + L-Alanine (rxn30238)